Curated chemical-gene interactions, Comparative Toxicogenomics Database
Organism: Bos taurus

Effects on cell and tissue processes:
- CAT protein inhibits the reaction [the compound results in increased negative regulation of mitotic cell cycle], in Pulmonary Alveoli, Cell Line (PMID 12600834)
- the compound results in decreased peptidyl-tyrosine modification, in Mammary Glands, Animal, Epithelial Cells, Cell Line (PMID 11277188)
- the compound results in increased positive regulation of cell death, in Mammary Glands, Animal, Epithelial Cells, Cell Line (PMID 11277188)

Compound: linsidomine (MeSH C002385)
